Tricarboxylic acid cycle in Francisella philomiragia subsp. philomiragia (strain ATCC 25017 / CCUG 19701 / FSC 153 / O#319-036)

Class: Carbohydrate metabolism

Sub-pathway: succinate from succinyl-CoA (ligase route)
Step 1 of 1: Succinate--CoA ligase [ADP-forming] subunit beta, gene sucC (Fphi_0246), UniProt B0TZ23, EC 6.2.1.5
  succinyl-CoA + ADP + phosphate => succinate + ATP + CoA [RHEA:17661]
  succinyl-CoA + GDP + phosphate => GTP + succinate + CoA [RHEA:22120]
  Cofactors: Mg(2+)
  Evidence for the pathway: by sequence model
